GNAI3
Type: protein
Organism: Homo sapiens
Identifier: P08754
Protein name: Guanine nucleotide-binding protein G(i) subunit alpha-3

Targets:
GNAI3 up-regulates the activity of TNFAIP8 by binding. PMID 20607800
GNAI3 down-regulates the activity of ADCY1 by binding. PMID 19703466
GNAI3 down-regulates ADCY1 by binding. PMID 8327893
GNAI3 down-regulates the activity of ADCY5 by binding. PMID 8119955
GNAI3 down-regulates the activity of ADCY6 by binding. PMID 8119955
GNAI3 down-regulates the activity of Adenylate_cyclase (protein family) by binding. PMID 19703466